interferon alfa-n1
Homo sapiens, Comparative Toxicogenomics Database, MeSH C554150

Interferon alfa-n1 results in increased secretion of protein:
- IL10, IL2, IL4 (PMID 15135802)

Interactions in context:
- Indomethacin inhibits the reaction [interferon alfa-n1 results in increased secretion of IL10 protein] (PMID 15135802)
- Indomethacin promotes the reaction [interferon alfa-n1 results in increased secretion of IL2 protein] (PMID 15135802)
- Indomethacin inhibits the reaction [interferon alfa-n1 results in increased secretion of IL4 protein] (PMID 15135802)
